# fimbrial regulator
KEGG ortholog K08088
Symbol: fimY

Functional classification
  KEGG Orthology (KO) > Brite Hierarchies > Protein families: genetic information processing > Transcription factors
  Transcription factors > Prokaryotic type > Other transcription factors > Others

References
  Wang KC et al. FimY of Salmonella enterica serovar Typhimurium functions as a DNA-binding protein and binds the fimZ promoter. Microbiol Res 169:496-503 (2014) PMID:24462182
